One subsystem of Scott2024 - Genome-scale metabolic model of Clostridium luticellarii (BioModels MODEL2411260001), a genome-scale metabolic model of Clostridium luticellarii: 3 reactions and 5 genes.
The model assigns no subsystems; reactions are grouped by the KEGG pathway of their KEGG reaction, so a group may be only a fragment of its pathway.

1. Glycerate kinase, EC 2.7.1.31
   ATP + (R)-Glycerate => 3-Phospho-D-glycerate + ADP + H+  (cytosol)
   Genes: CLJU_RS18905 [PRR85383.1]

2. Glycerol dehydrogenase, EC 1.1.1.6
   Glycerol + Nicotinamide adenine dinucleotide => Dihydroxyacetone + H+ + Nicotinamide adenine dinucleotide - reduced  (cytosol)
   Genes: PRR84851.1

3. Dihydroxyacetone kinase, EC 2.7.1.29
   ATP + Dihydroxyacetone => ADP + Dihydroxyacetone phosphate + H+  (cytosol)
   Genes: PRR80815.1 and PRR80816.1 and PRR80817.1

Subsystem: Glycerolipid metabolism